Pathway: glycine biosynthesis
Organism: Streptococcus pneumoniae serotype 4 (strain ATCC BAA-334 / TIGR4)

Class: Amino-acid biosynthesis

Sub-pathway: glycine from L-serine
Step 1 of 1: Serine hydroxymethyltransferase, gene glyA (SP_1024), UniProt Q97R16, EC 2.1.2.1
  (6R)-5,10-methylene-5,6,7,8-tetrahydrofolate + glycine + H2O = (6S)-5,6,7,8-tetrahydrofolate + L-serine [RHEA:15481]
  Cofactors: pyridoxal 5'-phosphate
  Location: Cytoplasm
  Function: Catalyzes the reversible interconversion of serine and glycine with tetrahydrofolate (THF) serving as the one-carbon carrier. This reaction serves as the major source of one-carbon groups required for the biosynthesis of purines, thymidylate, methionine, and other important biomolecules. Also exhibits THF-independent aldolase activity toward beta-hydroxyamino acids, producing glycine and aldehydes, via a retro-aldol mechanism.
  Evidence for the pathway: by sequence model
